A lipid-related gene of Macaca mulatta (LIPID MAPS Proteome Database).

This is PRKD1, protein kinase D1 (Macaca mulatta).